Pyrazoles
Mus musculus, Comparative Toxicogenomics Database, MeSH D011720

Interactions in context:
- Pyrazoles analog binds to and results in decreased activity of CNR1 protein (PMID 16279795)
- Pyrazoles analog binds to and results in decreased activity of CNR2 protein (PMID 16279795)
